Atrazine
Oncorhynchus mykiss, Comparative Toxicogenomics Database, MeSH D001280

Atrazine results in increased expression of mRNA:
- ABCC1, ACMSD, ACO1, ANAPC2, ANO1, AOC1, APBB1, APOO, ARHGEF2, ATP1A3, ATP6V1G1, BCL9L, BF2, C5ORF22, CAMK2G, CARD8, CCR6, CDC23, CERS2, CLNS1A, COL6A2, COX17, CPQ, CPXM2, CS, CSGALNACT2, CTR9, DNJ-2, DOCK10, DOP1B, DPP9, EEF2B, EMC4, EMC8, ETF1, EXOSC9, FLAD1, FUBP3, G0S2, G6PD, GCG1, GLIPR1, GNPTAB, HADHB, HIF1A, HMGB1, HMOX1, HSC70-4, ILF3, KCTD1, KIF20A, KIF20B, KLF11, LARP6, MARCHF5L, MIEN1, MITD1, MPV17, MRPL30, MRPL58, NCAPG2, NECTIN1, NRROS, NT5DC3, NUB1, OPTN, ORC2, PCM1, PDS5B, PGLS, PKN2, POE, POLDIP3, PTCD3, PTP4A2, RAB33B, RAPGEF2, ROCK1, RPF2, RPIA, RPL5, RRM1, SDHA, SEC23IP, SEZ6L, SGCB, SIPA1L1, SLC25A12, SLU7, SMYD5, SNRPD2, SPPL2A, SPRYD4, STMN1, SUCLG1, SYN2, SYPL1, TAMALIN, TAMM41, TBX1, TLR13, TNFAIP8L2B, TRIM39, TSHZ1, U2SURP, UEVLD, UQCRH, UTP3, VWC2, XKR8, ZDHHC7, ZNF135, ZNF408, ZSWIM6 (PMID 22982499)

Atrazine results in decreased expression of mRNA:
- ADH1, AHSA1, AKR1B1, ALDOB, APCS, B2M, BANF1, BBS7, CEPT1, CFP, CHCHD2, CHMP2A, CKB, CKMT2, CNDP2, COMTD1, COQ8A, COX1, COX6C, CP, CYP4V2, EEF1B2, ENTPD6, ENY2, FABP2.L, FKBP11, GPN3, GPSM2, GRINA, GRN, GSTT1, H1-10, HBP1, HDDC3, HIRA, IGLL1, IL-1RA, ISCU, KCTD10, KDELR3, LENG1, LPL, MCM7.S, MCOLN3, NCF2, NDUFA4B, NGDN, NOD1, OPN1MW1, PBK, PHF21A, PNPLA4, PRSS16, PYGM, RASSF1, RIDA, RPL10, RPL10A, RPL19.L, RPL26, RPL28, RPL35, RPL36, RPL37, RPL37A-PS1, RPL9, RPS10, RPS15A, RPS23, RPS26, RPS27A, RPS27L, RPS8, S100A1, SAMD9, SARNP, SEMA7A, SLC31A1, SNRNP200, SNX18, SPINK2, STK39, SUCLG2, TNNI2, TTC32, YTHDF2 (PMID 22982499)
- CYP1A (PMID 18973769)
